4-Hydroxy-2,2',3',5',6'-pentachlorobiphenyl
KEGG compound C14375
Also called: 2,2',3',5',6'-Pentachloro-4-biphenylol

## Properties
- Formula: C12H5Cl5O
- Exact mass: 339.8783
- Mol weight: 342.4325

## Cross-references
- PubChem: 17395375
- NIKKAJI: J855.488I
